1-deoxy-D-xylulose 5-phosphate biosynthesis in Colwellia psychrerythraea (strain 34H / ATCC BAA-681) (Vibrio psychroerythus)

Class: Metabolic intermediate biosynthesis

Sub-pathway: 1-deoxy-D-xylulose 5-phosphate from D-glyceraldehyde 3-phosphate and pyruvate
Step 1 of 1: 1-deoxy-D-xylulose-5-phosphate synthase, gene dxs (CPS_1088), UniProt Q487D3, EC 2.2.1.7
  D-glyceraldehyde 3-phosphate + pyruvate + H(+) = 1-deoxy-D-xylulose 5-phosphate + CO2 [RHEA:12605]
  Cofactors: Mg(2+), thiamine diphosphate
  Function: Catalyzes the acyloin condensation reaction between C atoms 2 and 3 of pyruvate and glyceraldehyde 3-phosphate to yield 1-deoxy-D-xylulose-5-phosphate (DXP).
  Evidence for the pathway: by sequence model
